MNXR207007: reaction in the MetaNetX namespace

Reaction: N-Acetyl-alpha-D-galactosaminyl-polypeptide (MNXM7559) [side 1] = N-Acetyl-alpha-D-galactosaminyl-polypeptide (MNXM7559) [side 2]
Mass and charge balanced. Transport between compartments.

The same reaction in each source database:
- VMH TN_ANTIGENtex: Tn antigen [extracellular] => Tn antigen [periplasm]
